Organism: Schizosaccharomyces pombe
Source: Gene Ontology annotations (PomBase)

Activated targets (1):
- shk1 (SPBC1604.14c), PAK-like kinase Shk1: target of protein kinase activator activity, direct assay, PMID 10593886

Protein: skb5
Regulator gene: SPCC24B10.13, Shk1 kinase-binding protein 5
